microRNA: hsa-miR-4774-3p
Species: Homo sapiens
Database: miRTarBase
Content: experimentally tested microRNA to target interactions; genes are those of the organism named

Weak evidence from HITS-CLIP, PMID 19536157 (5):
TRAF1, ABI2, SNX8, DMGDH, PNKD

Weak evidence from HITS-CLIP, PMID 23824327 (30):
- GNPNAT1 (glucosamine-phosphate N-acetyltransferase 1)
- VLDLR (very low density lipoprotein receptor)
- FGD4 (FYVE, RhoGEF and PH domain containing 4)
- ELK1 (ETS transcription factor ELK1)
- SNX9 (sorting nexin 9)
- PDE12 (phosphodiesterase 12)
- TNFRSF10A (TNF receptor superfamily member 10a)
- KIAA1143 (KIAA1143)
- PEX26 (peroxisomal biogenesis factor 26)
- CYBB (cytochrome b-245 beta chain)
- PHAX (phosphorylated adaptor for RNA export)
- SORBS2 (sorbin and SH3 domain containing 2)
- SOWAHA (sosondowah ankyrin repeat domain family member A)
- PDLIM3 (PDZ and LIM domain 3)
- FAM124A (family with sequence similarity 124 member A)
- RSBN1 (round spermatid basic protein 1)
- RAD54L2 (RAD54 like 2)
- FASN (fatty acid synthase)
- POU3F2 (POU class 3 homeobox 2)
- WWC2 (WW and C2 domain containing 2)
- MARCHF6 (membrane associated ring-CH-type finger 6)
- GIN1 (gypsy retrotransposon integrase 1)
- RAB5B (RAB5B, member RAS oncogene family)
- INIP (INTS3 and NABP interacting protein)
- LRRC55 (leucine rich repeat containing 55)
- LRP10 (LDL receptor related protein 10)
- TUBGCP5 (tubulin gamma complex component 5)
- RNF19B (ring finger protein 19B)
- TAPBP (TAP binding protein)
- OCIAD2 (OCIA domain containing 2)

Weak evidence from HITS-CLIP, PMID 27418678 (2):
BTBD19, OSBPL10

Weak evidence from PAR-CLIP, HITS-CLIP, PMID 21572407 (1):
QNG1

Weak evidence from PAR-CLIP, PMID 20371350 (1):
- ISCA1 (iron-sulfur cluster assembly 1)

Weak evidence from PAR-CLIP, PMID 21572407 (5):
GOLGA7 GSTM4 LRIF1 RRS1 ZNF71

Weak evidence from PAR-CLIP, PMID 22012620 (2):
MAPK14, STARD4

Weak evidence from PAR-CLIP, PMID 23446348 (2):
- ARK2N (arkadia (RNF111) N-terminal like PKA signaling regulator 2N)
- BZW1 (basic leucine zipper and W2 domains 1)

Weak evidence from PAR-CLIP, PMID 23592263 (5):
- TMEM214 (transmembrane protein 214)
- KLF6 (KLF transcription factor 6)
- SYNJ2BP (synaptojanin 2 binding protein)
- SET (SET nuclear proto-oncogene)
- AHR (aryl hydrocarbon receptor)

Weak evidence from PAR-CLIP, PMID 26701625 (1):
AURKA
